iYO844: Cell wall
Organism: Bacillus subtilis subsp. subtilis str. 168
27 reactions and 40 genes.

1. N-acetylmuramoyl-L-alanine amidase (AMAA), EC 3.5.1.28
   N-Acetyl-D-muramoyl-L-alanine + H2O → N-Acetyl-D-muramoate + L-Alanine  (cytosol)
   Genes: cwlA [BSU25900] and cwlC [BSU17410] and cwlD [BSU01530] and cwlH [BSU25710] and lytC [BSU35620]
   MetaNetX MNXR95797

2. UDP-N-acetylmuramoyl-L-alanine synthetase (UAMAS), EC 6.3.2.8
   L-Alanine + ATP + UDP-N-acetylmuramate → ADP + H+ + Phosphate + UDP-N-acetylmuramoyl-L-alanine  (cytosol)
   Genes: murC [BSU29790]
   Rhea 23372, 23374; KEGG R03193; MetaNetX MNXR141024

3. UDP-N-acetylmuramoyl-L-alanyl-D-glutamate synthetase (UAMAGS), EC 6.3.2.9
   ATP + D-Glutamate + UDP-N-acetylmuramoyl-L-alanine → ADP + H+ + Phosphate + UDP-N-acetylmuramoyl-L-alanyl-D-glutamate  (cytosol)
   Genes: murD [BSU15200]
   Rhea 16430, 16429; KEGG R02783; MetaNetX MNXR105038

4. UDP-N-acetylmuramoyl-L-alanyl-D-glutamyl-meso-2,6-diaminopimelate synthetase (UAAGDS), EC 6.3.2.13
   Meso-2,6-Diaminoheptanedioate + ATP + UDP-N-acetylmuramoyl-L-alanyl-D-glutamate → ADP + H+ + Phosphate + UDP-N-acetylmuramoyl-L-alanyl-D-gamma-glutamyl-meso-2,6-diaminopimelate  (cytosol)
   Genes: murE [BSU15180]
   MetaNetX MNXR105013

5. UDP-N-acetylmuramoyl-L-alanyl-D-glutamyl-meso-2,6-diaminopimeloyl-D-alanyl-D-alanine synthetase (UGMDDS), EC 6.3.2.10
   D-Alanyl-D-alanine + ATP + UDP-N-acetylmuramoyl-L-alanyl-D-gamma-glutamyl-meso-2,6-diaminopimelate → ADP + H+ + Phosphate + UDP-N-acetylmuramoyl-L-alanyl-D-glutamyl-meso-2,6-diaminopimeloyl-D-alanyl-D-alanine  (cytosol)
   Genes: murF [BSU04570]
   MetaNetX MNXR105094

6. Phospho-N-acetylmuramoyl-pentapeptide-transferase (meso-2,6-diaminopimelate) (PAPPT3), EC 2.7.8.13
   Undecaprenyl phosphate + UDP-N-acetylmuramoyl-L-alanyl-D-glutamyl-meso-2,6-diaminopimeloyl-D-alanyl-D-alanine → Undecaprenyl-diphospho-N-acetylmuramoyl-L-alanyl-D-glutamyl-meso-2,6-diaminopimeloyl-D-alanyl-D-alanine + UMP  (cytosol)
   Genes: mraY [BSU15190]
   MetaNetX MNXR102373

7. UDP-N-acetylglucosamine-N-acetylmuramyl-(pentapeptide)pyrophosphoryl-undecaprenol N-acetylglucosamine transferase (UAGPT3), EC 2.4.1.227
   UDP-N-acetyl-D-glucosamine + Undecaprenyl-diphospho-N-acetylmuramoyl-L-alanyl-D-glutamyl-meso-2,6-diaminopimeloyl-D-alanyl-D-alanine → H+ + Undecaprenyl-diphospho-N-acetylmuramoyl-(N-acetylglucosamine)-L-ala-D-glu-meso-2,6-diaminopimeloyl-D-ala-D-ala + UDP  (cytosol)
   Genes: murG [BSU15220]
   Rhea 31228, 31227; KEGG R05032, R06174; MetaNetX MNXR139325

8. Peptidoglycan subunit synthesis (PPTGS_BS)
   Undecaprenyl-diphospho-N-acetylmuramoyl-(N-acetylglucosamine)-L-ala-D-glu-meso-2,6-diaminopimeloyl-D-ala-D-ala → H+ + Peptidoglycan subunit of Bacillus subtilis + Undecaprenyl diphosphate  (cytosol)
   MetaNetX MNXR143307

9. Undecaprenyl-diphosphatase (UDCPDP)
   H2O + Undecaprenyl diphosphate → H+ + Phosphate + Undecaprenyl phosphate  (cytosol)
   Genes: uppP [BSU31150]
   Rhea 17069, 17070; MetaNetX MNXR105042

10. Teichuronic acid  n45   unlinked  GalNAc GlcA repeated (TEICH45)
   45 UDP N acetyl D galactosamine + 45 UDP-D-glucuronate ⇌ 45 H+ + Teichuronic acid GlcA GalNac 45 repeating unit + 45 UDP + 45 UMP  (cytosol)
   Genes: tuaAc [BSU35609] and tuaB [BSU35600] and tuaC [BSU35590] and tuaE [BSU35570] and tuaG [BSU35550] and tuaH [BSU35540]
   MetaNetX MNXR138857

11. D-alanine-D-alanine ligase (reversible) (ALAALAr), EC 6.3.2.4
   2 D-Alanine + ATP ⇌ ADP + D-Alanyl-D-alanine + H+ + Phosphate  (cytosol)
   Genes: ddlA [BSU04560]
   Rhea 11226, 11224; KEGG R01150; MetaNetX MNXR95678

12. Glucosamine-1-phosphate N-acetyltransferase (G1PACT), EC 2.3.1.4, 2.3.1.157
   Acetyl-CoA + D-Glucosamine 1-phosphate ⇌ N-Acetyl-D-glucosamine 1-phosphate + CoA + H+  (cytosol)
   Genes: glmU [BSU00500]
   MetaNetX MNXR99841

13. UDP-N-acetylglucosamine diphosphorylase (UAGDP), EC 2.7.7.23
   N-Acetyl-D-glucosamine 1-phosphate + H+ + UTP ⇌ Diphosphate + UDP-N-acetyl-D-glucosamine  (cytosol)
   Genes: glmU [BSU00500]
   MetaNetX MNXR105033

14. Lipoteichoic acid synthesis  n24   linked  N acetylglucosamine substituted (LIPO2S24_BS)
   2400 CDPglycerol + Diglucosyl 1 2 diacylglycerol + 2400 UDP-N-acetyl-D-glucosamine → 2400 CMP + 4800 H+ + Lipoteichoic acid n24 linked N acetyl D glucosamine + 2400 UDP  (cytosol)
   MetaNetX MNXR101086

15. Glycerol teichoic acid  n45   unlinked  unsubstituted (TECA1S45)
   45 CDPglycerol + UDP-N-acetyl-D-glucosamine + UDP-N-acetyl-D-mannosamine → 45 CMP + Glycerol teichoic acid n45 unlinked unsubstituted + 46 H+ + UDP + UMP  (cytosol)
   Genes: tagA [BSU35750] and tagB [BSU35760] and tagF [BSU35720] and tagG [BSU35710] and tagH [BSU35700] and tagO [BSU35530]
   MetaNetX MNXR143403

16. UDP-N-acetylglucosamine 1-carboxyvinyltransferase (UAGCVT), EC 2.5.1.7
   Phosphoenolpyruvate + UDP-N-acetyl-D-glucosamine → Phosphate + UDP-N-acetyl-3-O-(1-carboxyvinyl)-D-glucosamine  (cytosol)
   Genes: murAA [BSU36760] or murAB [BSU37100]
   Rhea 18681, 18682; KEGG R00660; MetaNetX MNXR105032

17. UDP-N-acetylenolpyruvoylglucosamine reductase (UAPGR), EC 1.3.1.98
   H+ + NADPH + UDP-N-acetyl-3-O-(1-carboxyvinyl)-D-glucosamine → NADP+ + UDP-N-acetylmuramate  (cytosol)
   Genes: murB [BSU15230]
   Rhea 12251, 12250; KEGG R03192; MetaNetX MNXR141027

18. Glycerol teichoic acid  n45   unlinked  D ala substituted (TECA2S45)
   45 D-Alanine + 45 ATP + 45 CDPglycerol + 45 H2O + UDP-N-acetyl-D-glucosamine + UDP-N-acetyl-D-mannosamine → 45 AMP + 45 CMP + Glycerol teichoic acid n45 unlinked D ala substituted + 91 H+ + 45 Diphosphate + UDP + UMP  (cytosol)
   Genes: dltA [BSU38500] and dltB [BSU38510] and dltC [BSU38520] and dltD [BSU38530] and tagA [BSU35750] and tagB [BSU35760] and tagF [BSU35720] and tagG [BSU35710] and tagH [BSU35700] and tagO [BSU35530]
   MetaNetX MNXR143405

19. Glycerol teichoic acid  n45   unlinked  glucose substituted (TECA3S45)
   45 CDPglycerol + H2O + UDP-N-acetyl-D-glucosamine + UDP-N-acetyl-D-mannosamine + 45 UDPglucose → 45 CMP + Glycerol teichoic acid n45 unlinked glucose substituted + 91 H+ + 46 UDP + UMP  (cytosol)
   Genes: tagA [BSU35750] and tagB [BSU35760] and tagE [BSU35730] and tagF [BSU35720] and tagG [BSU35710] and tagH [BSU35700] and tagO [BSU35530]
   MetaNetX MNXR143407

20. Glycerol-3-phosphate cytidylyltransferase (G3PCT), EC 2.7.7.39
   CTP + Glycerol 3-phosphate + H+ → CDPglycerol + Diphosphate  (cytosol)
   Genes: tagD [BSU35740]
   Rhea 13361, 13364; KEGG R00856; MetaNetX MNXR99872

21. Lipoteichoic acid synthesis  n24   linked  glucose substituted (LIPO1S24_BS)
   2400 CDPglycerol + Diglucosyl 1 2 diacylglycerol + 2400 UDPglucose → 2400 CMP + 4800 H+ + Lipoteichoic acid n24 linked glucose substituted + 2400 UDP  (cytosol)
   MetaNetX MNXR143188

22. Lipoteichoic acid synthesis  n24   linked  unsubstituted (LIPO4S24_BS)
   2400 CDPglycerol + Diglucosyl 1 2 diacylglycerol → 2400 CMP + 2400 H+ + Lipoteichoic acid n24 linked unsubstituted  (cytosol)
   MetaNetX MNXR101088

23. Lipoteichoic acid synthesis  n24   unliked  D alanine substituted (LIPO3S24_BS)
   2400 D-Alanine + 2400 ATP + 2400 CDPglycerol + Diglucosyl 1 2 diacylglycerol + 2400 H2O → 2400 AMP + 2400 CMP + 4800 H+ + Lipoteichoic acid n24 linked D alanine substituted + 2400 Diphosphate  (cytosol)
   Genes: dltA [BSU38500] and dltB [BSU38510] and dltC [BSU38520] and dltD [BSU38530]
   MetaNetX MNXR101087

24. UTP-glucose-1-phosphate uridylyltransferase (irreversible) (GALUi), EC 2.7.7.9, 2.7.7.64
   D-Glucose 1-phosphate + H+ + UTP ⇌ Diphosphate + UDPglucose  (cytosol)
   Genes: gtaB [BSU35670]
   Rhea 19889, 19892; KEGG R00289; MetaNetX MNXR143121

25. Minor teichoic acid synthesis  n30 (TECA4S_BS)
   30 H2O + 30 UDP N acetyl D galactosamine + 30 UDPglucose → 60 H+ + Minor teichoic acid acetylgalactosamine glucose phosphate n30 + 30 UDP + 30 UMP  (cytosol)
   Genes: ggaA [BSU35690] and ggaB [BSU35680]
   MetaNetX MNXR143409

26. UDPglucose 6-dehydrogenase (UDPGD), EC 1.1.1.22
   H2O + 2 NAD+ + UDPglucose ⇌ 3 H+ + 2 NADH + UDP-D-glucuronate  (cytosol)
   Genes: tuaD [BSU35580]
   Rhea 23598, 23599; KEGG R00286; MetaNetX MNXR141783

27. Hexosaminidase (HXAD), EC 3.2.1.52
   Chitobiose + H2O → 2 N-Acetyl-D-glucosamine  (cytosol)
   Genes: lytD [BSU35780]
   Rhea 30672, 30673; KEGG R00022, R06141; MetaNetX MNXR95628

Genes: cwlA, cwlC, cwlD, cwlH, lytC, ddlA, glmU, tagD, gtaB, lytD, dltA, dltB, dltC, dltD, tagA, tagB, tagF, tagG, tagH, tagO, ggaA, ggaB, tuaAc, tuaB, tuaC, tuaE, tuaG, tuaH, murE, murG, murAA, murAB, murD, murC, murB, uppP, tuaD, murF, mraY, tagE